Flavonoid metabolic pathway in safflower and the genes significantly respond to MeJA treatment
Full-length transcriptome sequences and the identification of putative genes for flavonoid biosynthesis in safflower. Jiang Chen, et al. BMC Genomics. 2018;19:548. PMC6057038, F6

Flavonoid metabolic pathway in safflower and the genes significantly respond to MeJA treatment. The diagram was drawn conbined with the chemical composition and gene expression (including the tissue expression and the expression under MeJA treatment). Red arrow represents MeJA induces the content of this flavonoid. The genes inside the red circle were that significantly respond to MeJA treatment based on the gene expression analyses
